# PhnF - Rhizobiales

Organism: Rhizobiales
Source: RegPrecise 3
Regulator type: Transcription factor
Regulation mode: repressor
Genomes: Mesorhizobium loti MAFF303099 (4 genes); Rhizobium sp. NGR234 (8 genes); Brucella melitensis 16M (2 genes); Xanthobacter autotrophicus Py2 (4 genes); Agrobacterium tumefaciens str. C58 (Cereon) (8 genes); Rhizobium leguminosarum bv. viciae 3841 (9 genes); Bradyrhizobium japonicum USDA 110 (9 genes); Rhodopseudomonas palustris CGA009 (9 genes); Sinorhizobium meliloti 1021 (8 genes); Bradyrhizobium sp. BTAi1 (9 genes); Rhizobium etli CFN 42 (15 genes); Azorhizobium caulinodans ORS 571 (1 genes)
Most common sites: ATGTCTATTGATATAGACAA, TTGTCTATATCAATAGACAT, TTGTCTAGATCAATAGACAT, ATGTCTATTGATCTAGACAA, TTGTCTATATCAATAGACAA, TTGTCTATTGATATAGACAA

Regulated gene orthologs, most conserved first:
- phnF (Transcriptional regulator for phosphonate utilization, GntR family): 12 of 12 genomes (mll3341, NGR_b21000, BMEI0881, Xaut_1317, Atu0182, RL0178, bll1220, RPA0696, SM_b20758, BBta_5849, RHE_CH00168, AZC_3391)
- phnG (Methylphosphonate degradation complex, carbon-phosphorus lyase subunit PhnG): 10 of 12 genomes (mlr3342, NGR_b21010, Xaut_1316, Atu0181, RL0177, blr1221, RPA0695, SMb20759, BBta_5848, RHE_CH00167)
- phnH (Methylphosphonate degradation complex, carbon-phosphorus lyase subunit PhnH): 10 of 12 genomes (mlr3343, NGR_b21020, Xaut_1315, Atu0180, RL0176, blr1222, RPA0694, SMb20760, BBta_5847, RHE_CH00166)
- phnI (Methylphosphonate degradation complex, carbon-phosphorus lyase subunit PhnI): 10 of 12 genomes (mlr3344, NGR_b21030, Xaut_1314, Atu0179, RL0175, blr1223, RPA0693, SMb20761, BBta_5846, RHE_CH00165)
- phnJ (Methylphosphonate degradation complex, carbon-phosphorus lyase subunit PhnJ): 8 of 12 genomes (NGR_b21040, Atu0178, RL0174, blr1224, RPA0692, SMb20762, BBta_5845, RHE_CH00164)
- phnK (Methylphosphonate degradation complex, carbon-phosphorus lyase subunit PhnK): 8 of 12 genomes (NGR_b21050, Atu0177, RL0173, blr1225, RPA0691, SMb20763, BBta_5844, RHE_CH00163)
- phnL (Methylphosphonate degradation complex, carbon-phosphorus lyase subunit PhnL): 8 of 12 genomes (NGR_b21060, Atu0176, RL0172, blr1226, RPA0690, SMb20764, BBta_5843, RHE_CH00162)
- phnO (Aminoalkylphosphonic acid N-acetyltransferase): 5 of 12 genomes (NGR_b21070, Atu0175, RL0171, SMb20765, RHE_CH00161)
- phnN (Ribose 1,5-bisphosphokinase activity (phosphoribosyl diphosphate forming)): 5 of 12 genomes (BMEI0882, blr1228, RPA0688, BBta_5841, RHE_CH00154)
- phnM (Alpha-D-ribose-1-methylphosphonate-5-triphosphate hydrolase): 4 of 12 genomes (blr1227, RPA0689, BBta_5842, RHE_CH00155)
- phnC (Phosphonate ABC transporter ATP-binding protein (TC 3.A.1.9.1)): 2 of 12 genomes (RL0170, RHE_CH00160)
- phnD (Phosphonate ABC transporter phosphate-binding periplasmic component (TC 3.A.1.9.1)): 1 of 12 genomes (RHE_CH00159)
- phnE2 (Phosphonate ABC transporter permease protein phnE2 (TC 3.A.1.9.1)): 1 of 12 genomes (RHE_CH00158)
- phnE (Phosphonate ABC transporter permease protein (TC 3.A.1.9.1)): 1 of 12 genomes (RHE_CH00157)
- rcsF (Protein RcsF involved in phosphonates utilization): 1 of 12 genomes (RHE_CH00156)

Biological process: Phosphonate utilization
Regulator family: GntR/Others
